Oxidative phosphorylation in Pisum sativum (Garden pea) (Lathyrus oleraceus)

Class: Energy metabolism

Member: Cytochrome c oxidase subunit 1, gene COX1, UniProt P12786, EC 7.1.1.9
  4 Fe(II)-[cytochrome c] + O2 + 8 H(+)(in) => 4 Fe(III)-[cytochrome c] + 2 H2O + 4 H(+)(out) [RHEA:11436]
  Cofactors: heme, Cu cation
  Location: Mitochondrion inner membrane; Multi-pass membrane protein
  Function: Component of the cytochrome c oxidase, the last enzyme in the mitochondrial electron transport chain which drives oxidative phosphorylation. The respiratory chain contains 3 multisubunit complexes succinate dehydrogenase (complex II, CII), ubiquinol-cytochrome c oxidoreductase (cytochrome b-c1 complex, complex III, CIII) and cytochrome c oxidase (complex IV, CIV), that cooperate to transfer electrons derived from NADH and succinate to molecular oxygen, creating an electrochemical gradient over the inner membrane that drives transmembrane transport and the ATP synthase. Cytochrome c oxidase is the component of the respiratory chain that catalyzes the reduction of oxygen to water. Electrons originating from reduced cytochrome c in the intermembrane space (IMS) are transferred via the dinuclear copper A center (CU(A)) of subunit 2 and heme A of subunit 1 to the active site in subunit 1, a binuclear center (BNC) formed by heme A3 and copper B (CU(B)). The BNC reduces molecular oxygen to 2 water molecules using 4 electrons from cytochrome c in the IMS and 4 protons from the mitochondrial matrix.
  Evidence for the pathway: by similarity
